Organisms with evidence: Citrullus lanatus, Cucumis sativus
Source: PlantCyc 17.0

Reactions in order:
1. propane-1,3-diamine + an oxidized electron carrier => pyrazolidine + a reduced two electron carrier + H+
   enzyme: pyrazolidine synthase [Cucumis sativus], gene not recorded (protein pyrazole synthase); activated by FAD; inhibited by Ca2+. Note: This partially purified enzyme was demonstrated to convert 1,3-diaminopropane to pyrazole via 2-pyrazoline and thus catalyzes both cyclization of 1,3-diaminopropane and subsequent dehydrogenation to yield pyrazole.
2. pyrazolidine + an oxidized electron carrier => a reduced two electron carrier + 2-pyrazoline
   enzyme: 2-pyrazoline synthase [Cucumis sativus], gene not recorded (protein pyrazole synthase); activated by FAD; inhibited by Ca2+. Note: This partially purified enzyme was demonstrated to convert 1,3-diaminopropane to pyrazole via 2-pyrazoline and thus catalyzes both cyclization of 1,3-diaminopropane and subsequent dehydrogenation to yield pyrazole.
3. 2-pyrazoline + an oxidized electron carrier => a reduced two electron carrier + pyrazole
   enzyme: pyrazole synthase [Cucumis sativus], gene not recorded; activated by FAD; inhibited by Ca2+. Note: This partially purified enzyme was demonstrated to convert 1,3-diaminopropane to pyrazole via 2-pyrazoline and thus catalyzes both cyclization of 1,3-diaminopropane and subsequent dehydrogenation to yield pyrazole.
4. O-acetyl-L-serine + pyrazole => H+ + 3-(pyrazol-1-yl)-L-alanine + acetate (EC 2.5.1.51)
   enzyme: β-pyrazole-1-ylalanine synthase [Citrullus lanatus], gene not recorded; inhibited by potassium cyanide, hydroxylamine; evidence: PMID 8280125. Note: The water melon β-pyrazole-1-ylalanine synthase is identical with cysteine synthase. This identity was confirmed by expressing the cDNA in E.coli and subsequent in-vitro and in-vivo assay. The enzyme is a homodimer. Each subunit contains one molecule of pyridoxal 5' phosphate. The enzyme activity in plant extracts increased progressively with increasing age of the seedlings over a 10-day growth period. No activity was detected in dry seeds. The purified enzyme is sensitive to freezing even in the presence of 20% glycerol.

The pathway described above is: β-pyrazole-1-ylalanine biosynthesis

Identifier: PWY-4961
Pathway class: Non-Protein Amino Acid Biosynthesis
Expected taxonomic range: Cucurbitales
References: PMID 8280125

Summary:
Over 200 non-protein amino acids are present in plants. Many occur in free forms while some are detected in peptide conjugates. Many have toxic properties. The role of non-protein amino acids in plants has been proposed to include serving as defense compounds against predators, as storage forms of carbon and nitrogen, and as detoxification products. β-pyrazole-1-ylalanine is a non-protein amino acid first isolated from water melon and later found in several other species of Cucurbitaceae. It makes up about 0.1% of the total dry weight of water melon seeds which suggest its role of a storage form of carbon and nitrogen. Given the toxicity of pyrazole and 1,3-diaminopropane, and the less toxicity of β-pyrazole-1-ylalanine, it is suggested that the biosynthesis pathway of β-pyrazole-1-ylalanine serves as one of the detoxification mechanisms in cucurbit plants. β-pyrazole-1-ylalanine is synthesized from pyrazole and O-acetyl-serine, catalyzed by β-pyrazole-1-ylalanine synthase. The enzyme is reported to be same enzyme of cysteine synthase in water melon[PMID 8280125]. As far as concerning the origin of the pyrazole moiety of β-pyrazole-1-ylalanine, it was before implicated that 1,3-diaminopropane is the precursor of pyrazole. A partially purified enzyme, tentatively named pyrazole synthase here in MetaCyc, otherwise was not named, from cucumber which was demonstrated to convert 1,3-diaminopropane to pyrazole via 2-pyrazoline confirmed the previous hypothesis. The enzyme is the first to be described, from any biological source, catalyzes the covalent linking of two organic N-atoms. Preliminary results suggested 1,3-diaminopropane was derived from spermidine in cucumber. Studies in other non-cucurbit plant species also indicated that 1,3-diaminopropane arises from spermidine and spermine and that 1,3-diaminopropane is also metabolized to β-alanine. The supply of pyrazole is the limiting factor of β-pyrazole-1-ylalanine synthesis.
